# Prmt-5-cep-1-cbp-1 complex
Organism: Caenorhabditis elegans
Complex Portal accession: CPX-1131

Represses transcriptional activation in response to DNA damage. prmt-5 interacts with, but does not methylate, cep-1 and with cbp-1 which results in the methylation of cbp-1. Cep-1 transcriptional activity may be inhibited by its interaction with methylated cbp-1. The formation of this complex may prevent apoptosis by repressing the capacity of cbp-1 to enhance cep-1 dependent transcriptional activation of the programmed cell death activator egl-1.

Gene Ontology: transcriptional repressor complex (GO:0017053); intrinsic apoptotic signaling pathway in response to DNA damage (GO:0008630); protein-arginine N-methyltransferase activity (GO:0016274)

Components:
1. cbp-1 (Protein cbp-1, UniProt P34545)
2. prmt-5 (Protein arginine N-methyltransferase 5, UniProt P46580)
3. cep-1 (Transcription factor cep-1, UniProt Q20646)

EC: 2.1.1.-
Evidence: biological system reconstruction evidence based on inference from background scientific knowledge used in manual assertion (ECO:0005547)
References: PMID 19521535